# splA regulon

Organism: Bacillus subtilis 168
Source: CoryneRegNet 7

Targets (1):
Operon starting at BSU_13920
  - splA (BSU_13920), TRAP-like transcriptional negative regulator of spore photoproduct lyase: experimental (DBTBS), PMID 9009064, 10629212

Regulator gene: BSU_13920, TRAP-like transcriptional negative regulator of spore photoproduct lyase
